2-phosphonoacetaldehyde hydrolase (phnX, PA1311)

Organism: Pseudomonas aeruginosa PAO1
Location: Cytoplasmic
General function: metabolic process, organic phosphonate catabolic process
Specific function: hydrolase activity, phosphonoacetaldehyde hydrolase activity